An enzyme

This enzyme is Transferred to 3.1.27.5.
EC 2.7.7.16
Class: Transferases > Transferring phosphorus-containing groups > Nucleotidyltransferases

Comment:
Transferred entry: ribonuclease. Now EC 3.1.27.5, pancreatic ribonuclease

History:
EC 2.7.7.16 created 1961, deleted 1972, [transferred to EC 3.1.4.22, deleted 1980]
